# uncharacterized protein
KEGG ortholog K09897

## Functional classification
KEGG Orthology (KO) > Not Included in Pathway or Brite > Poorly characterized > Function unknown

## Genes in model organisms
Escherichia coli K-12 MG1655: maoP

## Cross-references
COG: COG3085
